Target: KIF14
Organism: Homo sapiens
Identifier: Q15058
Protein name: Kinesin-like protein KIF14

Regulation collected from pathway and interaction resources:
CIT (Citron Rho-interacting kinase) activates KIF14 [SIGNOR; PMID 16431929]
NEK7 (Serine/threonine-protein kinase Nek7) activates KIF14 [PhosphoSite, SIGNOR, iPTMnet; PMID 28630147]
PRC1 (Protein regulator of cytokinesis 1) activates KIF14 [SIGNOR; PMID 16431929]
AR (Androgen receptor) regulates transcription of KIF14 [HTRIdb; PMID 20610535]
FOXP3 (Forkhead box protein P3) regulates transcription of KIF14 [HTRIdb; PMID 20554955]
YY1 (Transcriptional repressor protein YY1) induces transcription of KIF14 [Pavlidis2021; PMID 24626475]
hsa-miR-144-3p targets the mRNA of KIF14 [miRTarBase; PMID 38033864]
Phosphorylation at Ser56 by NEK7 [PhosphoSite, SIGNOR; PMID 28630147]
Phosphorylation at Ser607 by NEK7 [PhosphoSite, SIGNOR; PMID 28630147]
Phosphorylation at Ser1217 by NEK7 [PhosphoSite, SIGNOR; PMID 28630147]
Phosphorylation at Ser1219 by NEK7 [PhosphoSite, SIGNOR; PMID 28630147]
Phosphorylation at Ser1220 by NEK7 [PhosphoSite, SIGNOR; PMID 28630147]

Intercellular roles and location: intracellular